Regulated entity: MLL/SET subcomplex
Type: complex
Organism: Homo sapiens
Identifier: SIGNOR-C87
Members: RBBP5, DPY30, SETD1B, Set1-Ash2 HMT complex

Curated causal relations that act on it:
- CHD8 (ATP-dependent chromatin remodeler CHD8) up-regulates the activity of MLL/SET subcomplex (complex) by binding.
  Evidence (PMID 20085832; Homo sapiens, NT2/D1 cell): Chromodomain, helicase, DNA-binding protein 8 (CHD8) is an ATP-dependent chromatin remodeling enzyme that has been demonstrated to exist within a large protein complex which includes WDR5, Ash2L, and RbBP5, members of the Mixed Lineage Leukemia (MLL) histone modifying complexes. CHD8 forms a complex with the core WDR5/Ash2L/RbBP5 complex. CHD8 is required for recruitment of the WAR complex
- DPY30 (Protein dpy-30 homolog) is a component of MLL/SET subcomplex (complex).
  Evidence (PMID 24680668; Homo sapiens): Dimethylation of h3k4 requires a sub-complexincluding wrad (wdr5, rbbp5, ash2l, and dpy-30), which binds to each set1 family member forming a minimal corecomplexthat is required for multiple lysine methylation.
- RBBP5 (Retinoblastoma-binding protein 5) is a component of MLL/SET subcomplex (complex).
  Evidence (PMID 24680668; Homo sapiens): Dimethylation of h3k4 requires a sub-complexincluding wrad (wdr5, rbbp5, ash2l, and dpy-30), which binds to each set1 family member forming a minimal corecomplexthat is required for multiple lysine methylation.
- SETD1B (Histone-lysine N-methyltransferase SETD1B) is a component of MLL/SET subcomplex (complex).
  Evidence (PMID 24680668; Homo sapiens): Dimethylation of h3k4 requires a sub-complex including wrad (wdr5, rbbp5, ash2l, and dpy-30), which binds to each set1 family member forming a minimal corecomplexthat is required for multiple lysine methylation.
- Set1-Ash2 HMT complex (complex: SETD1A, WDR5, ASH2L) is a component of MLL/SET subcomplex (complex).
  Evidence (PMID 24680668; Homo sapiens): Dimethylation of h3k4 requires a sub-complexincluding wrad (wdr5, rbbp5, ash2l, and dpy-30), which binds to each set1 family member forming a minimal corecomplexthat is required for multiple lysine methylation.